Organism: Homo sapiens

Regulation collected from pathway and interaction resources:
GNRH2 (Progonadoliberin-2) acts on [this gene product] [CellPhoneDB, HPRD; PMID 11889221]
Signalling regulators without a cited paper, each acts on [this gene product]: GNRH1 [CellPhoneDB, HPMR]
Small molecules without a cited paper, each acts on [this gene product]: 101755083, 16136245, 25077993 [CancerDrugsDB]

Intercellular roles and location: cell surface, extracellular, plasma membrane, plasma membrane transmembrane, receptor, transmembrane

Target: GNRHR2
Identifier: Q96P88
Protein name: Putative gonadotropin-releasing hormone II receptor